Curated chemical-gene interactions, Comparative Toxicogenomics Database
Organism: Homo sapiens

Interactions in context:
- TXNRD1 protein results in decreased susceptibility to the compound analog (PMID 20920480)

Compound: selenaproline (MeSH C014811)
